# Combination of DPP-4 inhibitor and SGLT2 inhibitor
KEGG drug group DG03035

Class
  Antidiabetic agent
  DG02044  Hypoglycemic agent

Members
  D10588  Empagliflozin and linagliptin  <JP/US>
  D10826  Saxagliptin and dapagliflozin  <US>
  D11066  Ertugliflozin and sitagliptin  <US>
  D10897  Teneligliptin and canagliflozin  <JP>
  D11064  Sitagliptin and ipragliflozin  <JP>
